One subsystem of iCBG21FR (BioModels MODEL2102050001), a genome-scale metabolic model of Corynebacterium glutamicum ATCC 13032: 12 reactions and 9 genes.

reaction | equation | compartment | EC | gene rule | PMID
Alcohol dehydrogenase (glycerol) | NADH + D-Glyceraldehyde + H+ <-> NAD+ + Glycerol | cytosol | 1.1.1.72, 1.1.1.21 | lcl_NC_006958_1_prot_WP_011015597_1_2920 | -
Alcohol dehydrogenase (butanol) | Butanol + NAD+ <-> NADH + H+ + Butanal | cytosol | 1.1.1.- | lcl_NC_006958_1_prot_WP_011015597_1_2920 | -
Aldose reductase (acetol) | Acetol + H+ + NADPH -> (S)-Propane-1,2-diol + NADP+ | cytosol | - | lcl_NC_006958_1_prot_WP_011015597_1_2920 | -
Benzoate 1,2-dioxygenase | NADH + H+ + O2 + Benzoate -> NAD+ + Cis-1,2-Dihydroxycyclohexa-3,5-diene-1-carboxylate | cytosol | 1.14.12.10 | lcl_NC_006958_1_prot_WP_011015095_1_2287 or (lcl_NC_006958_1_prot_WP_003859226_1_2288 and lcl_NC_006958_1_prot_WP_011015095_1_2287) or (lcl_NC_006958_1_prot_WP_003859226_1_2288 and lcl_NC_006958_1_prot_WP_011015094_1_2286 and lcl_NC_006958_1_prot_WP_011015095_1_2287) | -
1,2-dihydrodihydroxybenzoate dehydrogenase | NAD+ + Cis-1,2-Dihydroxycyclohexa-3,5-diene-1-carboxylate -> NADH + Catechol + CO2 | cytosol | 1.3.1.25 | lcl_NC_006958_1_prot_WP_011015096_1_2289 | -
Catechol 1,2-dioxygenase; | Catechol + O2 -> 2 H+ + Cis,cis-Muconate | cytosol | 1.13.11.1 | lcl_NC_006958_1_prot_WP_011015093_1_2285 | -
Muconate cycloisomerase | Cis,cis-Muconate + H+ <-> Mucolactone | cytosol | 5.5.1.1 | lcl_NC_006958_1_prot_WP_011015092_1_2284 | -
Choline dehydrogenase | NAD+ + Choline -> NADH + Betaine aldehyde + H+ | cytosol | 1.1.1.1, 1.1.1.- | lcl_NC_006958_1_prot_WP_011014164_1_1124 | -
Alcohol dehydrogenase  reverse rxn  acetaldehyde   ethanol | NADH + Acetaldehyde + H+ -> NAD+ + Ethanol | cytosol | 1.1.1.1, 1.1.1.71 | lcl_NC_006958_1_prot_WP_011014164_1_1124 or lcl_NC_006958_1_prot_WP_011015397_1_2680 | -
Alcohol dehydrogenase (ethanol) | Ethanol + NAD+ <-> NADH + H+ + Acetaldehyde | cytosol | 1.1.1.1, 1.1.1.71 | lcl_NC_006958_1_prot_WP_011014164_1_1124 or lcl_NC_006958_1_prot_WP_011015397_1_2680 or lcl_NC_006958_1_prot_WP_011015597_1_2920 | -
ALCD3 | 1-Propanol + NAD+ <-> NADH + H+ + Propanal | cytosol | - | lcl_NC_006958_1_prot_WP_011015597_1_2920 | -
Alcohol dehydrogenase Propanal | NADH + H+ + Propanal <-> 1-Propanol + NAD+ | cytosol | 1.1.1.51, 1.1.1.2, 1.1.1.1, 1.1.1.202, 1.1.1.21 | lcl_NC_006958_1_prot_WP_011015597_1_2920 | -

Subsystem: G cgb00364